EC 3.1.1.109: iron(III) salmochelin esterase

Reaction catalysed:
- Fe(III)-di(C-5-deoxy-beta-D-glucosyl)-enterobactin + H2O = Fe(III)-{N-(2,3-dihydroxybenzoyl)-L-seryl-[N-(C-5-[deoxy-beta-D-glucosyl]-2,3-dihydroxybenzoyl)-L-serine]2} + H(+)
- Fe(III)-C-5-deoxy-beta-D-glucosyl-enterobactin + H2O = Fe(III)-{di[N-(2,3-dihydroxybenzoyl)-L-seryl]-N-(C-5-[deoxy-beta-D-glucosyl]-2,3-dihydroxybenzoyl)-L-serine} + H(+)
- Fe(III)-{N-(2,3-dihydroxybenzoyl)-L-seryl-[N-(C-5-[deoxy-beta-D-glucosyl]-2,3-dihydroxybenzoyl)-L-serine]2} + H2O + H(+) = Fe(III)-[N-(C-5-[deoxy-beta-D-glucosyl]-2,3-dihydroxybenzoyl)-L-serine]2 + N-(2,3-dihydroxybenzoyl)-L-serine
- Fe(III)-{N-(2,3-dihydroxybenzoyl)-L-seryl-[N-(C-5-[deoxy-beta-D-glucosyl]-2,3-dihydroxybenzoyl)-L-serine]2} + H2O + H(+) = Fe(III)-{N-(2,3-dihydroxybenzoyl)-L-seryl-N-(C-5-[deoxy-beta-D-glucosyl]-2,3-dihydroxybenzoyl)-L-serine} + N-(C-5-[deoxy-beta-D-glucosyl]-2,3-dihydroxybenzoyl)-L-serine
- Fe(III)-{di[N-(2,3-dihydroxybenzoyl)-L-seryl]-N-(C-5-[deoxy-beta-D-glucosyl]-2,3-dihydroxybenzoyl)-L-serine} + H2O + H(+) = Fe(III)-{N-(2,3-dihydroxybenzoyl)-L-seryl-N-(C-5-[deoxy-beta-D-glucosyl]-2,3-dihydroxybenzoyl)-L-serine} + N-(2,3-dihydroxybenzoyl)-L-serine
- Fe(III)-[N-(C-5-[deoxy-beta-D-glucosyl]-2,3-dihydroxybenzoyl)-L-serine]2 + H2O + H(+) = Fe(III)-[N-(C-5-[deoxy-beta-D-glucosyl]-2,3-dihydroxybenzoyl)-L-serine] + N-(C-5-[deoxy-beta-D-glucosyl]-2,3-dihydroxybenzoyl)-L-serine
Comments:
- This bacterial enzyme is present in pathogenic Salmonella species, uropathogenic and avian pathogenic Escherichia coli strains, and certain Klebsiella strains.
- The enzyme acts on iron(III)-bound enterobactin and C-glucosylated derivatives known as salmochelins.
- Unlike EC 3.1.1.107, (IroE), IroD prefers iron(III)-bound siderophores as substrates, and is assumed to act after the iron-siderophore complexes are imported into the cell.
- It catalyzes several hydrolytic reactions, producing a mixture of iron(III)-[N-(2,3-dihydroxybenzoyl)-L-serine] complex and salmochelin SX.
Class: Hydrolases (EC 3.-.-.-) > Acting on ester bonds (EC 3.1.-.-) > Carboxylic ester hydrolases (EC 3.1.1.-)
Rhea reactions: Fe(III)-di(C-5-deoxy-beta-D-glucosyl)-enterobactin + H2O = Fe(III)-{N-(2,3-dihydroxybenzoyl)-L-seryl-[N-(C-5-[deoxy-beta-D-glucosyl]-2,3-dihydroxybenzoyl)-L-serine]2} + H(+) (RHEA:60388); Fe(III)-C-5-deoxy-beta-D-glucosyl-enterobactin + H2O = Fe(III)-{di[N-(2,3-dihydroxybenzoyl)-L-seryl]-N-(C-5-[deoxy-beta-D-glucosyl]-2,3-dihydroxybenzoyl)-L-serine} + H(+) (RHEA:60392); Fe(III)-{N-(2,3-dihydroxybenzoyl)-L-seryl-[N-(C-5-[deoxy-beta-D-glucosyl]-2,3-dihydroxybenzoyl)-L-serine]2} + H2O + H(+) = Fe(III)-[N-(C-5-[deoxy-beta-D-glucosyl]-2,3-dihydroxybenzoyl)-L-serine]2 + N-(2,3-dihydroxybenzoyl)-L-serine (RHEA:60396); Fe(III)-{N-(2,3-dihydroxybenzoyl)-L-seryl-[N-(C-5-[deoxy-beta-D-glucosyl]-2,3-dihydroxybenzoyl)-L-serine]2} + H2O + H(+) = Fe(III)-{N-(2,3-dihydroxybenzoyl)-L-seryl-N-(C-5-[deoxy-beta-D-glucosyl]-2,3-dihydroxybenzoyl)-L-serine} + N-(C-5-[deoxy-beta-D-glucosyl]-2,3-dihydroxybenzoyl)-L-serine (RHEA:60400); Fe(III)-{di[N-(2,3-dihydroxybenzoyl)-L-seryl]-N-(C-5-[deoxy-beta-D-glucosyl]-2,3-dihydroxybenzoyl)-L-serine} + H2O + H(+) = Fe(III)-{N-(2,3-dihydroxybenzoyl)-L-seryl-N-(C-5-[deoxy-beta-D-glucosyl]-2,3-dihydroxybenzoyl)-L-serine} + N-(2,3-dihydroxybenzoyl)-L-serine (RHEA:60404); Fe(III)-[N-(C-5-[deoxy-beta-D-glucosyl]-2,3-dihydroxybenzoyl)-L-serine]2 + H2O + H(+) = Fe(III)-[N-(C-5-[deoxy-beta-D-glucosyl]-2,3-dihydroxybenzoyl)-L-serine] + N-(C-5-[deoxy-beta-D-glucosyl]-2,3-dihydroxybenzoyl)-L-serine (RHEA:60408)

Swiss-Prot proteins (1 in 1 organisms):
- Escherichia coli O6:H1 (strain CFT073 / ATCC 700928 / UPEC): iroD (A0A0H2V660)
